DIANA miRPath analysis of target genes for miRNAs downregulated in AD blood
MicroRNA-Seq Data Analysis Pipeline to Identify Blood Biomarkers for Alzheimer’s Disease from Public Data. Jun-ichi Satoh, et al. Biomark Insights. 2015;10:21-31. PMC4401249, F5

DIANA miRPath analysis of target genes for miRNAs downregulated in AD blood. The set of 14 miRNAs downregulated in AD was imported into DIANA miRPath. It identified the most significant KEGG pathway potentially upregulated in AD, termed PI3K-Akt signaling pathway (hsa04151), relevant to target gene network for imported miRNAs. The genes targeted by more than one miRNA are colored by orange, while the genes targeted by a single miRNA are colored by yellow.

Candidate Homo sapiens genes, from OCR of the figure and alias matching: MTOR, RHEB, TSC2, PRKCZ, GAB2, PDGFA, TEK, INS, RAC1, BCR, SYK, CD19, CLU, CDK6, APP, LAMA4, CDC7, RBL2, PTEN, FASLG, BAD, PI3, MDM2
